CCDC87 (coiled-coil domain containing 87)
Signalling relations curated in SPIKE. Organism: Homo sapiens.

Interacts with: KASH5 (Y2H) [PMID 16189514]